Pathway figure: Endometrial regenerative cells with galectin-9 high-expression attenuate experimental autoimmune hepatitis
Paper: Endometrial regenerative cells with galectin-9 high-expression attenuate experimental autoimmune hepatitis. Hongda Wang, et al. Stem Cell Res Ther. 2021;12:541. PMC8518235, F8
Text mining of the figure suggests these Homo sapiens genes: CD4, CD28, LCK, LAT, GAL

Caption: Application of Gal-9 high-expressing ERCs in ConA-induced experimental autoimmune hepatitis in mice. ERCs are isolated from menstrual blood and transfected with GFP-Gal-9-LVs in vitro. After expansion, in vitro co-culture and in vivo administration, the results show that Gal-9 high-expressing ERCs effectively restore the liver function, ameliorate liver pathological damage, inhibit CD4+ and CD8+ T cell proliferation and suppress Th1 and Th17 cell response in the hepatitis mice. Additionally, Gal-9 high-expressing ERCs also markedly enhance the level of IL-10, but reduce the levels of IFN-γ, TNF-α, and IL-4 in mouse sera and liver. In addition, it also indicates that Gal-9 high-expressing ERCs inhibit CD4+ T cell activation in vitro, and proves that this inhibition is associated with the inactivation of Lck/ZAP-70/LAT pathway. These results would provide a novel idea for the clinical treatment of AIH. (Created by using www.biorender.com software)
